A lipid-related gene of Homo sapiens (LIPID MAPS Proteome Database).

Summary: The protein encoded by this gene is member of the G-protein coupled receptor family. This protein is a receptor for prostaglandin F2-alpha (PGF2-alpha), which is known to be a potent luteolytic agent, and may also be involved in modulating intraocular pressure and smooth muscle contraction in uterus. Knockout studies in mice suggest that the interaction of PGF2-alpha with this receptor may initiate parturition in ovarian luteal cells and thus induce luteolysis. Two transcript variants encoding different isoforms have been found for this gene. [provided by RefSeq, Jul 2008]
Function: Receptor for prostaglandin F2-alpha (PGF2-alpha). The activity of this receptor is mediated by G proteins which activate a phosphatidylinositol-calcium second messenger system. Initiates luteolysis in the corpus luteum (By similarity). Isoforms 2 to 7 do not bind PGF2-alpha but are proposed to modulate signaling by participating in variant receptor complexes; heterodimers between isoform 1 and isoform 5 are proposed to be a receptor for prostamides including the synthetic analog bimatoprost.
Similarity: Belongs to the G-protein coupled receptor 1 family.
Subcellular Location: Cell membrane; Multi-pass membrane protein.
Subunit: Isoform 1 can form heterodimers with isoform 5 (and probably other isoforms).
Tissue Specificity: Eye.
KEGG pathways: Calcium signaling pathway
GO function: prostaglandin F receptor activity (IDA)
GO process: calcium-mediated signaling using intracellular calcium source (IDA); G-protein coupled receptor signaling pathway (TAS); negative regulation of apoptotic process (IEA); parturition (TAS); response to lipopolysaccharide (IEA)
GO component: cytoplasm (IDA); extracellular region (IDA); integral component of plasma membrane (TAS); plasma membrane (IDA)
Domains: G protein-coupled receptor, rhodopsin-like; GPCR, rhodopsin-like, 7TM; Prostaglandin F receptor; Prostanoid receptor

Together, these records describe PTGFR, prostaglandin F receptor (FP) (Homo sapiens).